# SPTA1
Type: protein
Organism: Homo sapiens
Identifier: P02549
Protein name: Spectrin alpha chain, erythrocytic 1

Curated causal relations that act on it:
1. GATA1 (Erythroid transcription factor) increases the expression of SPTA1 by transcriptional regulation (indirect).
  Evidence (PMID 10037687; Homo sapiens; Regulation of expression): GATA-1 and CACCC-related Proteins Are Both Major Activators of the Human Erythroid β-Spectrin Gene Promoter